MNXR111010: pyranose:acceptor oxidoreductase

Reaction: Reduced acceptor (MNXM1102419) + 2-dehydropyranose (MNXM9815) = Pyranose (MNXM114308) + Acceptor (MNXM8975)
Not balanced or not checked.
Compounds:
- Reduced acceptor (MNXM1102419; keggC:C00030)
- 2-dehydropyranose (MNXM9815; chebi:55396)
- Pyranose (MNXM114308; chebi:79986)
- Acceptor (MNXM8975; keggC:C00028)
EC numbers: 1.1.99.29 (pyranose dehydrogenase (acceptor))

The same reaction in each source database:
- KEGG R07347 (pyranose:acceptor oxidoreductase): Pyranose + Acceptor <=> 2-Dehydropyranose + Reduced acceptor
